Farnesol
Cricetulus griseus, Comparative Toxicogenomics Database, MeSH D005204

Farnesol results in increased degradation of protein:
- HMGCR (PMID 8021239)

Effects on cell and tissue processes:
- Farnesol results in increased positive regulation of apoptotic DNA fragmentation, in CHO Cells (PMID 9727944)
- Farnesol affects regulation of glycolytic process, in CHO Cells (PMID 9727944)
- [Farnesol affects regulation of glycolytic process] which results in increased abundance of fructose-1,6-diphosphate, in CHO Cells (PMID 9727944)
- Farnesol affects regulation of phospholipid metabolic process, in CHO Cells (PMID 9727944)
- [Farnesol affects regulation of phospholipid metabolic process] which results in increased abundance of Cytidine Diphosphate Choline, in CHO Cells (PMID 9727944)
- [Farnesol affects regulation of phospholipid metabolic process] which results in increased abundance of Phosphatidylethanolamines, in CHO Cells (PMID 9727944)
